# Fleck retina, familial benign
KEGG disease H02440
Category: Nervous system disease

Familial benign fleck retina (FRFB) is an autosomal recessive condition associated with a distinctive retinal appearance. Affected individuals are asymptomatic, but fundus examination reveals a striking pattern of diffuse, yellow-white, fleck-like lesions extending to the far periphery of the retina but sparing the foveal region. Biallelic mutations in PLA2G5, encoding group V phospholipase A2, cause FRFB.

Genes
* PLA2G5 (phospholipase A2 group V)

Pathways
* Linoleic acid metabolism (hsa00591)
* alpha-Linolenic acid metabolism (hsa00592)
* Arachidonic acid metabolism (hsa00590)
* Glycerophospholipid metabolism (hsa00564)

Classification
* Human diseases in ICD-11 classification > 09 Diseases of the visual system > Disorders of the eyeball posterior segment > Disorders of the retina > 9B70  Inherited retinal dystrophies

Cross-references
* ICD-11: 9B70
* MeSH: C565564
* OMIM: 228980

References
* Audo I et al. Autofluorescence imaging in a case of benign familial fleck retina. Arch Ophthalmol 125:714-5 (2007) doi:10.1001/archopht.125.5.714
* Sergouniotis PI et al. Biallelic mutations in PLA2G5, encoding group V phospholipase A2, cause benign fleck retina. Am J Hum Genet 89:782-91 (2011) doi:10.1016/j.ajhg.2011.11.004
